KCND1 (potassium voltage-gated channel subfamily D member 1)
Homo sapiens, PhosphoSitePlus regulatory sites

Protein type: Membrane protein, integral; Membrane protein, multi-pass
UniProt: Q9NSA2

Modified sites with a known effect (1):
- S555 phosphorylation: TASVSRGsMQELDML | function: intracellular localization | process: neural plasticity | PMID 34234278
